Interactions between Tryptophan Metabolism, the Gut Microbiome and the Immune System as Potential Drivers of Non-Alcoholic Fatty Liver Disease (NAFLD) and Metabolic Diseases
Interactions between Tryptophan Metabolism, the Gut Microbiome and the Immune System as Potential Drivers of Non-Alcoholic Fatty Liver Disease (NAFLD) and Metabolic Diseases. Charlotte Teunis, et al. Metabolites. 2022 Jun;12(6):514. PMC9227929, F3

Indole pathway. Abbreviations: AraT; aromatic amino acid aminotransferase, MAO; monoamino oxidase.
